# The Pilosulin (Pilosulin) Family (TC 1.C.51)

Transporter Classification Database family. Class 1: Channels/Pores; subclass 1.C: Pore-Forming Toxins (Proteins and Peptides). Superfamily: Cecropin Superfamily.

The major allergen Myr PI precursor (MyrPI) is a secreted protein that binds IgE. It is derived from the venom gland of the jumper ant, Myremecia pilosula. A 56 aa peptide derived from the C-terminus of the 112 aa protein is a catonic, amphipathic peptide with lysyl and arginyl residues found at regular intervals (3-4 residues) in an oligomeric hydrophobic peptide.

Melittin (1.C.18) and pilosulin both appear to exhibit degenerate repeat units. In melittin, the repeated sequence is: (33) EPAP/EAEA/EADA/EADP. In pilosulin, it is: (33) ESEAVG/FADAFG/EADAVG/EADP. These two proteins give a comparison score of 9.5 SD. Thus we believe that they contain repeat units that may have derived from a common origin.

This cytotoxic peptide forms oligomeric ion-conducting channels catalyzing:

Ions (in) ions (out)